Automatic matches of the figure's words to Homo sapiens gene names (unchecked): CLEC16A, USP30, BNIP3, C3, PINK1

Caption: Schematic model of the molecular mechanisms regulating mitophagy. There are 2 signaling pathways for selective activation of mitophagy: the phosphatase and tensin homolog-induced putative kinase 1 (PINK1)-Parkin-mediated pathway and the mitophagic-receptor [Bcl-2/adenovirus E1B 19 kDa-interacting protein 3 (BNIP3) and BNIP-like (NIX)]-mediated pathway (see text for details and definitions of abbreviations). There are also several systems for suppression of mitophagy. Arrows denote stimulation, and T-shaped indicators denote inhibition. U, ubiquitin; ΔΨm, mitochondrial membrane potential.
Paper: Recent progress in research on molecular mechanisms of autophagy in the heart. Yasuhiro Maejima, et al. Am J Physiol Heart Circ Physiol. 2015 Feb 15;308(4):H259-H268. PMC4329480, Fig. 1
Pathway figure: Molecular mechanisms regulating mitophagy
